Organism: Azoarcus olearius

Sub-pathway: 5-aminolevulinate from L-glutamyl-tRNA(Glu)
Step 1 of 2: Glutamyl-tRNA reductase, gene hemA (azo0980), UniProt A1K442, EC 1.2.1.70
  (S)-4-amino-5-oxopentanoate + tRNA(Glu) + NADP(+) = L-glutamyl-tRNA(Glu) + NADPH + H(+) [RHEA:12344]
  Function: Catalyzes the NADPH-dependent reduction of glutamyl-tRNA(Glu) to glutamate 1-semialdehyde (GSA).
  Evidence for the pathway: by sequence model
Step 2 of 2: Glutamate-1-semialdehyde 2,1-aminomutase, gene hemL (azo3449), UniProt A1KB59, EC 5.4.3.8
  (S)-4-amino-5-oxopentanoate = 5-aminolevulinate [RHEA:14265]
  Cofactors: pyridoxal 5'-phosphate
  Location: Cytoplasm
  Evidence for the pathway: by sequence model

Sub-pathway: coproporphyrinogen-III from 5-aminolevulinate
Step 4 of 4: Uroporphyrinogen decarboxylase, gene hemE (azo3979), UniProt A1KCN9, EC 4.1.1.37
  uroporphyrinogen III + 4 H(+) = coproporphyrinogen III + 4 CO2 [RHEA:19865]
  Location: Cytoplasm
  Function: Catalyzes the decarboxylation of four acetate groups of uroporphyrinogen-III to yield coproporphyrinogen-III.
  Evidence for the pathway: by sequence model

Pathway: protoporphyrin-IX biosynthesis (porphyrin-containing compound metabolism) in Azoarcus olearius.
